EC 2.7.8.8: CDP-diacylglycerol-serine O-phosphatidyltransferase (BRENDA) (part 2 of 2)

pH Optimum:
- 8; Vibrio parahaemolyticus [Huang 2020]

References:
[Huang 2020] Huang, R.Y.; Lee, C.Y. Characterization of a phosphatidylserine synthase of Vibrio parahaemolyticus (2020), Curr. Microbiol., 77, 710-715 .